Myo-inositol biosynthesis in Mus musculus (Mouse)

Class: Polyol metabolism

Sub-pathway: myo-inositol from D-glucose 6-phosphate
Step 1 of 2: Inositol-3-phosphate synthase 1, gene Isyna1, UniProt Q9JHU9, EC 5.5.1.4
  D-glucose 6-phosphate = 1D-myo-inositol 3-phosphate [RHEA:10716]
  Cofactors: NAD(+)
  Location: Cytoplasm
Step 2 of 2: Inositol monophosphatase 1, gene Impa1, UniProt O55023, EC 3.1.3.25, 3.1.3.94
  a myo-inositol phosphate + H2O => myo-inositol + phosphate [RHEA:24056]
  1D-myo-inositol 1-phosphate + H2O => myo-inositol + phosphate [RHEA:27670]
  1D-myo-inositol 2-phosphate + H2O => myo-inositol + phosphate [RHEA:44152]
  1D-myo-inositol 3-phosphate + H2O => myo-inositol + phosphate [RHEA:30739]
  1D-myo-inositol 4-phosphate + H2O => myo-inositol + phosphate [RHEA:30735]
  1D-myo-inositol 5-phosphate + H2O => myo-inositol + phosphate [RHEA:44156]
  1D-myo-inositol 6-phosphate + H2O => myo-inositol + phosphate [RHEA:44160]
  scyllo-inositol 1-phosphate + H2O => scyllo-inositol + phosphate [RHEA:82131]
  alpha-D-galactose 1-phosphate + H2O => D-galactose + phosphate [RHEA:29315]
  alpha-D-glucose 1-phosphate + H2O => D-glucose + phosphate [RHEA:19933]
  D-glucose 6-phosphate + H2O => D-glucose + phosphate [RHEA:16689]
  beta-D-fructose 1-phosphate + H2O => D-fructose + phosphate [RHEA:35603]
  glycerol 2-phosphate + H2O => glycerol + phosphate [RHEA:13105]
  adenosine 2'-phosphate + H2O => adenosine + phosphate [RHEA:37343]
  Cofactors: Mg(2+)
  Regulation: Inhibited by Li(+), Ca(2+) and Mn(2+), but also by Mg(2+) at concentrations above 3 mM.
  Location: Cytoplasm
  Function: Phosphatase involved in the dephosphorylation of myo-inositol monophosphate to generate myo-inositol. Is also able to dephosphorylate scyllo-inositol-phosphate, myo-inositol 1,4-diphosphate, scyllo-inositol-1,3-diphosphate and scyllo-inositol-1,4-diphosphate. Also dephosphorylates in vitro other sugar-phosphates including D-galactose-1-phosphate, glucose-1-phosphate, glucose-6-phosphate, fructose-1-phosphate, beta-glycerophosphate and 2'-AMP. Responsible for the provision of inositol required for synthesis of phosphatidylinositol and polyphosphoinositides, and involved in maintaining normal brain function. Has been implicated as the pharmacological target for lithium Li(+) action in brain.
Step 2 of 2: Inositol monophosphatase 2, gene Impa2, UniProt Q91UZ5, EC 3.1.3.25
  a myo-inositol phosphate + H2O => myo-inositol + phosphate [RHEA:24056]
  1D-myo-inositol 1-phosphate + H2O => myo-inositol + phosphate [RHEA:27670]
  1D-myo-inositol 2-phosphate + H2O => myo-inositol + phosphate [RHEA:44152]
  1D-myo-inositol 3-phosphate + H2O => myo-inositol + phosphate [RHEA:30739]
  1D-myo-inositol 4-phosphate + H2O => myo-inositol + phosphate [RHEA:30735]
  1D-myo-inositol 5-phosphate + H2O => myo-inositol + phosphate [RHEA:44156]
  1D-myo-inositol 6-phosphate + H2O => myo-inositol + phosphate [RHEA:44160]
  alpha-D-glucose 1-phosphate + H2O => D-glucose + phosphate [RHEA:19933]
  glycerol 2-phosphate + H2O => glycerol + phosphate [RHEA:13105]
  adenosine 2'-phosphate + H2O => adenosine + phosphate [RHEA:37343]
  Cofactors: Mg(2+)
  Location: Cytoplasm
  Function: Phosphatase that can use myo-inositol monophosphates, myo-inositol 1,4-diphosphate, scyllo-inositol-1,4-diphosphate, glucose-1-phosphate, beta-glycerophosphate and 2'-AMP as substrates in vitro. No physiological substrates has been described yet. Has been implicated as the pharmacological target for lithium Li(+) action in brain.
